# GenR regulon

Organism: Corynebacterium glutamicum ATCC 13032
Source: RegPrecise 3
Regulator type: Transcription factor
Regulation mode: activator (repressor)
Size: 6 genes in 3 operons
Method: comparative genomics reconstruction; positions are relative to the first gene's start codon

Regulated operons:
Operon genR
  Site: GATTCCGCTATCTGGAAAG at -26 (score 5.4)
  genR (cg3352): 3-hydroxybenzoate degradation transcriptional regulator, IclR family
Operon genK-genH
  Site: CTTTCCAGATAGCGGAATC at -90 (score 5.7)
  genK (cg3353): Gentisate transporter, MFS family
  genH (cg3354): 3-hydroxybenzoate 6-hydroxylase
Operon genD-genF-genM
  Site: GATTCCACATAGCGGAATT at -166 (score 6.1)
  genD (cg3351): Gentisate 1,2-dioxygenase (EC 1.13.11.4)
  genF (cg3350): Fumarylpyruvate hydrolase
  genM (cg3349): Maleylpyruvate isomerase, mycothiol-dependent (EC 5.2.1.4)

Biological process: 3-hydroxybenzoate degradation
Effector: Gentisate; 3-hydroxybenzoate
Regulator family: IclR
Regulator locus tag: cg3352
Regulog: GenR - Corynebacteriaceae
